Organism: Pseudomonas aeruginosa PAO1
Source: Abasy Atlas

Activated targets (3):
- mexB (PA0426), resistance-nodulation-cell division (RND) multidrug efflux transporter MexB: strong evidence
- oprM (PA0427), multidrug ABC transporter: strong evidence
- mexA (PA0425), resistance-nodulation-cell division (RND) multidrug efflux membrane fusion protein MexA: strong evidence

Regulon: PA3204 regulon
Regulator gene: two-component response regulator
